L-isoleucine biosynthesis in Brassica napus (Rape)

Class: Amino-acid biosynthesis

Sub-pathway: L-isoleucine from 2-oxobutanoate
Step 1 of 4: Acetolactate synthase 2, chloroplastic, UniProt P14874, EC 2.2.1.6
  2 pyruvate + H(+) = (2S)-2-acetolactate + CO2 [RHEA:25249]
  Cofactors: Mg(2+), thiamine diphosphate
  Location: Plastid, chloroplast
Step 1 of 4: Acetolactate synthase 1, chloroplastic, UniProt P27818, EC 2.2.1.6
  2 pyruvate + H(+) = (2S)-2-acetolactate + CO2 [RHEA:25249]
  Cofactors: Mg(2+), thiamine diphosphate
  Location: Plastid, chloroplast
Step 1 of 4: Acetolactate synthase 3, chloroplastic, UniProt P27819, EC 2.2.1.6
  2 pyruvate + H(+) = (2S)-2-acetolactate + CO2 [RHEA:25249]
  Cofactors: Mg(2+), thiamine diphosphate
  Location: Plastid, chloroplast
